trans-cinnamoyl-CoA biosynthesis

Organism: Arabidopsis thaliana
Source: AraCyc 15.0

Identifier: PWY-6457
Synonyms: (E)-cinnamoyl-CoA biosynthesis; trans-cinnamoyl-coenzyme A biosynthesis; cinnamoyl-CoA biosynthesis
Pathway class: Aromatic Compound Biosynthesis; Cinnamate Biosynthesis
Part of: benzoate biosynthesis III (CoA-dependent, non-β-oxidative); benzoate biosynthesis I (CoA-dependent, β-oxidative)
Linked pathways: salicylate -> volatile benzenoid biosynthesis I (ester formation); benzoyl-CoA -> volatile benzenoid biosynthesis I (ester formation)
Evidence: experimental
References: PMID 12502351, 12082112, 12511484, 19896942

Summary:
General Background

(E)-cinnamoyl-CoA and the closely related compound, 4-coumaroyl-CoA are important precursors to a number of compound classes, including phenylpropanoids, flavonoids, and volatile benzenoids in plants and polyketides in plants and bacteria [PMID 12502351, 19258320]. Members of these classes can play many roles, for instance as defense, signaling, pigment, and aroma compounds.

About This Pathway

Both (E)-cinnamoyl-CoA and 4-coumaroyl-CoA are derived from trans-cinnamate produced from L-phenylalanine by the activity of a phenylalanine ammonia lysase (PAL). Their only structural difference is the presence of a hydroxyl group in the 4-position on the benzene ring. If the hydroxyl group is added directly to trans-cinnamate, then 4-coumaroyl-CoA can be made without a (E)-cinnamoyl-CoA intermediate (see phenylpropanoid biosynthesis, initial reactions and phenylpropanoid biosynthesis). However, as shown in this pathway, trans-cinnamate can be also be a direct substrate for a CoA ligase. In some cases, the (E)-cinnamoyl-CoA generated by this enzyme may be used directly in secondary metabolic pathways (e.g.benzoate biosynthesis I (CoA-dependent, β-oxidative) (see PlantCyc), pinobanksin biosynthesis (see PlantCyc)), however, it may also be used to produce 4-coumaroyl-CoA through a late hydroxylation (e.g. curcuminoid biosynthesis (see PlantCyc)).

Although PAL has been well-characterized in plants since its initial discovery in 1961 [PMID 14458851], it wasn't until much later than an enzyme believed to be responsible for catalyzing the second step in this pathway was first identified in bacteria [PMID 12502351]. 

In plants, the first step in this pathway is often rate limiting, for example, in the production of flavonoids. Therefore, expression levels and activity levels of PAL are often highly regulated and changes are induced by different stresses (rev. in [PMID 17612622], ex. in [PMID 16456646]).

Steps:
1. L-phenylalanine => trans-cinnamate + ammonium (EC 4.3.1.25, 4.3.1.24; PHENYLALANINE-AMMONIA-LYASE-RXN)
   enzyme: phenylalanine ammonia-lyase, encoded by PAL4 (AT3G10340.1); evidence: computational
   enzyme: phenylalanine ammonia-lyase, encoded by PAL3 (AT5G04230.2); evidence: computational, PMID 7888622
   enzyme: phenylalanine ammonia lyase, encoded by PAL1 (AT2G37040.1); cofactors: 3,5-dihydro-5-methylidene-4H-imidazol-4-one; evidence: experimental
   enzyme: phenylalanine ammonia-lyase, encoded by PAL2 (AT3G53260.1); evidence: author statement, computational, PMID 7888622
   enzyme: phenylalanine ammonia lyase, encoded by PAL2 (AT3G53260.1); evidence: computational
2. trans-cinnamate + coenzyme A + ATP => (E)-cinnamoyl-CoA + AMP + diphosphate (EC 6.2.1; RXN-2001)
   enzyme: AT1G21530, encoded by AT1G21530.2; evidence: computational
   enzyme: AT1G75960, encoded by AT1G75960.1; evidence: computational
   enzyme: AT2G17650, encoded by AT2G17650.1; evidence: computational
   enzyme: AT5G16370, encoded by AT5G16370.1; evidence: computational
   enzyme: AT5G16340, encoded by AT5G16340.1; evidence: computational
   enzyme: AT1G77240.1, encoded by AT1G77240.1; evidence: computational
   enzyme: AT1G76290, encoded by AT1G76290.1; evidence: computational
   enzyme: AT1G21540, encoded by AT1G21540.1; evidence: computational

Genes (12): PAL4, PAL3, PAL1, PAL2, AT1G21530, AT1G75960, AT2G17650, AAE5, AT5G16340, AAE2, AT1G76290, AT1G21540
